Curated chemical-gene interactions, Comparative Toxicogenomics Database
Organism: Canis lupus familiaris

The compound results in increased activity of protein:
- TRPM8 (PMID 16386244)

Interactions in context:
- [the compound results in increased activity of TRPM8 protein] which results in increased transport of Calcium (PMID 16386244)
- N-(4-tert-butylphenyl)-4-(3-chloropyridin-2-yl)tetrahydropyrazine-1(2H)-carboxamide inhibits the reaction [[the compound results in increased activity of TRPM8 protein] which results in increased transport of Calcium] (PMID 16386244)

Compound: icilin (MeSH C490483)
